MNXR203882: reaction in the MetaNetX namespace

Reaction: 1-Hydroxyibuprofen [side 1] = 1-Hydroxyibuprofen [side 2]
Mass and charge balanced. Transport between compartments.
Compounds:
- 1-Hydroxyibuprofen (MNXM1369811; chebi:177271), C13H18O3, charge 0, SMILES CC(C(=O)O)C1=CC=C(C(O)C(C)C)C=C1

The same reaction in each source database:
- VMH 1HIBUP_Sitr: 1-hydroxy S-ibuprofen [endoplasmic reticulum] => 1-hydroxy S-ibuprofen [cytosol]
- VMH 1HIBUP_Ste: 1-hydroxy S-ibuprofen [cytosol] => 1-hydroxy S-ibuprofen [extracellular]
- VMH 1HIBUP_Stepp: 1-hydroxy S-ibuprofen [cytosol] => 1-hydroxy S-ibuprofen [periplasm]
- VMH 1HIBUP_Stex: 1-hydroxy S-ibuprofen [extracellular] => 1-hydroxy S-ibuprofen [periplasm]
- VMH 1HIBUP_Sthv: 1-hydroxy S-ibuprofen [cytosol] => 1-hydroxy S-ibuprofen [extracellular]
